Curated chemical-gene interactions, Comparative Toxicogenomics Database
Organism: Homo sapiens

The compound results in increased expression of mRNA:
- CXCL8 (PMID 26528891)

Interactions in context:
- CYP2C8 protein polymorphism affects the hydroxylation of the compound (PMID 29203276)
- UGT2B7 protein polymorphism affects the chemical synthesis of the compound (PMID 29203276)
- [UGT2B7 protein polymorphism affects the glucuronidation of Diclofenac] which affects the chemical synthesis of the compound (PMID 29203276)

Effects on cell and tissue processes:
- the compound results in increased protein modification process, in Microsomes, Liver (PMID 26528891)

Compound: 1-O-(2-((2',6'-dichlorophenyl)amino)phenylacetyl)glucopyranuronic acid (MeSH C487366)
